SynGO synapse annotation of Chrna4
Organism: Mus musculus
Type: Gene Ontology causal activity model
Rationale: Detection of nAchRs subunits in sub synaptic fractions of rodent striatal synaptosomes with Western Blot 22/11/2017 Pim - The authors mention enrichment of AZ, but I allow annotation to the less specific term presynaptic membrane to reflect the dirty nature of the preparation. - Based on the known transmembrane topology of the protein, the "integral component of ... membrane" term was chosen.. Experimental description: The animals used in this work were male Wistar rats (10-14 weeks old) and male C57BL/6 mice (10-12 weeks old) obtained from Charles River (Barcelona, Spain).
Gene products: Chrna4

Annotated activities:
1. activity of Chrna4 [cell fractionation, immunodetection assay, qualitative western immunoblotting: PMID 24607281]
   occurs in: presynaptic membrane (part of striatum) [PMID 24607281]